Curated chemical-gene interactions, Comparative Toxicogenomics Database
Organism: organism not stated

The compound results in decreased activity of protein:
- SLC9A1 (PMID 11930639)

Compound: 5-dimethylamiloride (MeSH C039465)
